Curated chemical-gene interactions, Comparative Toxicogenomics Database
Organism: Mus musculus

Interactions in context:
- the compound inhibits the reaction [1-Naphthylisothiocyanate results in decreased expression of ABCB11 protein] (PMID 39019095)
- the compound inhibits the reaction [1-Naphthylisothiocyanate results in decreased expression of ABCC2 protein] (PMID 39019095)
- the compound inhibits the reaction [Paraquat results in increased expression of ACTA2 mRNA] (PMID 29273418)
- the compound inhibits the reaction [AGT protein results in increased expression of IL1B mRNA] (PMID 37691532)
- the compound inhibits the reaction [AGT protein results in increased expression of IL1B protein] (PMID 37691532)
- the compound inhibits the reaction [AGT protein results in increased expression of IL6 mRNA] (PMID 37691532)
- the compound inhibits the reaction [AGT protein results in increased expression of IL6 protein] (PMID 37691532)
- the compound inhibits the reaction [AGT protein results in increased expression of KDR mRNA] (PMID 37691532)
- the compound inhibits the reaction [AGT protein results in increased expression of KDR protein] (PMID 37691532)
- the compound inhibits the reaction [AGT protein results in increased expression of MMP2 mRNA] (PMID 37691532)
- the compound inhibits the reaction [AGT protein results in increased expression of MMP2 protein] (PMID 37691532)
- the compound inhibits the reaction [AGT protein results in increased expression of MMP9 mRNA] (PMID 37691532)
- the compound inhibits the reaction [AGT protein results in increased expression of MMP9 protein] (PMID 37691532)
- the compound inhibits the reaction [AGT protein results in increased expression of TNF mRNA] (PMID 37691532)
- the compound inhibits the reaction [AGT protein results in increased expression of TNF protein] (PMID 37691532)
- the compound inhibits the reaction [AGT protein results in increased expression of VEGFA mRNA] (PMID 37691532)
- the compound inhibits the reaction [AGT protein results in increased expression of VEGFA protein] (PMID 37691532)
- the compound inhibits the reaction [Paraquat results in increased activity of CAT protein] (PMID 29273418)
- the compound inhibits the reaction [Bleomycin results in increased expression of CCN2 protein] (PMID 35654123)
- the compound inhibits the reaction [1-Naphthylisothiocyanate results in increased expression of CCND1 protein] (PMID 39019095)
- the compound inhibits the reaction [Bleomycin results in decreased expression of CDH1 protein] (PMID 35654123)
- the compound inhibits the reaction [Bleomycin results in increased expression of CDH2 protein] (PMID 35654123)
- the compound inhibits the reaction [Paraquat results in increased expression of COL1A1 mRNA] (PMID 29273418)
- the compound inhibits the reaction [Paraquat results in increased expression of COL4A1 mRNA] (PMID 29273418)
- the compound inhibits the reaction [1-Naphthylisothiocyanate results in increased expression of CT protein] (PMID 39019095)
- the compound inhibits the reaction [Bleomycin results in increased expression of FN1 protein] (PMID 35654123)
- the compound inhibits the reaction [1-Naphthylisothiocyanate results in increased expression of GPT protein] (PMID 39019095)
- the compound inhibits the reaction [Acetaminophen results in increased expression of GPT protein] (PMID 34890640)
- the compound inhibits the reaction [Paraquat results in decreased expression of GPX1 mRNA] (PMID 29273418)
- the compound inhibits the reaction [1-Naphthylisothiocyanate results in increased phosphorylation of GSK3B protein] (PMID 39019095)
- the compound inhibits the reaction [Acetaminophen results in increased expression of HIF1A mRNA] (PMID 34890640)
- the compound inhibits the reaction [Acetaminophen results in increased expression of HMOX1 mRNA] (PMID 34890640)
- the compound inhibits the reaction [1-Naphthylisothiocyanate results in increased expression of IL6 protein] (PMID 39019095)
- the compound inhibits the reaction [Acetaminophen results in increased phosphorylation of MAPK8 protein] (PMID 34890640)
- the compound inhibits the reaction [Paraquat results in increased expression of NOS2 mRNA] (PMID 29273418)
- the compound inhibits the reaction [Paraquat results in increased expression of NOX1 mRNA] (PMID 29273418)
- the compound inhibits the reaction [Paraquat results in increased expression of NOX4 mRNA] (PMID 29273418)
- the compound inhibits the reaction [1-Naphthylisothiocyanate results in decreased expression of NR1H4 protein] (PMID 39019095)
- the compound inhibits the reaction [Bleomycin results in increased expression of OGG1 protein] (PMID 35654123)
- the compound inhibits the reaction [1-Naphthylisothiocyanate results in increased expression of RELA protein] (PMID 39019095)
- the compound inhibits the reaction [Acetaminophen results in increased expression of SERPINE1 mRNA] (PMID 34890640)
- the compound inhibits the reaction [Paraquat results in increased expression of TGFB1 mRNA] (PMID 21619834, 29273418)
- the compound inhibits the reaction [Paraquat results in increased expression of TGFB1 protein] (PMID 21619834, 29273418)
- the compound inhibits the reaction [1-Naphthylisothiocyanate results in increased expression of TNF protein] (PMID 39019095)
- the compound inhibits the reaction [1-Naphthylisothiocyanate results in increased expression of WNT1 protein] (PMID 39019095)

Effects on cell and tissue processes:
- the compound inhibits the reaction [[1-Naphthylisothiocyanate affects bile acid metabolic process] which results in increased abundance of Bile Acids and Salts], in Serum (PMID 39019095)
- the compound inhibits the reaction [1-Naphthylisothiocyanate results in increased cell population proliferation], in Bile Ducts, Epithelial Cells (PMID 39019095)
- the compound inhibits the reaction [[1-Naphthylisothiocyanate results in increased detection of oxidative stress] which results in decreased abundance of Glutathione], in Liver (PMID 39019095)
- the compound inhibits the reaction [[1-Naphthylisothiocyanate results in increased detection of oxidative stress] which results in increased abundance of Malondialdehyde], in Liver (PMID 39019095)
- the compound inhibits the reaction [1-Naphthylisothiocyanate results in increased leukocyte migration involved in inflammatory response], in Liver (PMID 39019095)
- the compound inhibits the reaction [Paraquat results in increased leukocyte migration involved in inflammatory response], in Lung (PMID 29273418)
- the compound inhibits the reaction [Paraquat results in increased lipid catabolic process], in Lung (PMID 29273418)
- the compound inhibits the reaction [1-Naphthylisothiocyanate results in increased necrotic cell death], in Liver (PMID 39019095)
- the compound inhibits the reaction [Acetaminophen results in increased necrotic cell death], in Hepatocytes (PMID 34890640)
- the compound inhibits the reaction [1-Naphthylisothiocyanate results in decreased superoxide dismutase activity], in Liver (PMID 39019095)
- the compound inhibits the reaction [Paraquat results in decreased superoxide dismutase activity], in Lung (PMID 29273418)

Compound: pirfenidone (MeSH C093844)
